C1b-C2x:N1a+*-*+N2x:C1b-C1x; N1a-N2x:*-C2x:C1b-C1x
KEGG reaction class RC02885 (atom-type changes at the reaction centre, the different atoms and the matched atoms)

Substrate-product pairs
- Putrescine / 1-Pyrroline
- Cadaverine / Piperideine

Reactions
- Cadaverine <=> Piperideine (R03666)
